Disease: PEHO-like syndrome
KEGG disease H02338
Category: Nervous system disease

PEHO syndrome is a rare hereditary disease comprising severe retardation, early onset epileptic seizures, optic nerve/cerebellar atrophy, pedal oedema, and early death. Cases lacking either optic atrophy or cerebellar hypoplasia are often termed PEHO-like syndrome. A homozygous frameshift mutation in CCDC88A has been identified in affected individuals.

## Genes
CCDC88A (coiled-coil and HOOK domain protein 88A)

## Classification
Human diseases in ICD-11 classification > 20 Developmental anomalies > LD90  Conditions with disorders of intellectual development as a relevant clinical feature

## Cross-references
ICD-11: LD90.Y
MeSH: C536317
OMIM: 617507

## References
Nahorski MS et al. CCDC88A mutations cause PEHO-like syndrome in humans and mouse. Brain 139:1036-44 (2016) doi:10.1093/brain/aww014
